calcium ion binding enabled by guca1ab.1 Drer
GO-CAM causal activity model. Organism: Danio rerio.
Gene products: guca1ab.1

Activities:
1. calcium ion binding, enabled by guca1ab.1 [direct assay: PMID 37129703]